Regulon: IME1 regulon
Organism: Saccharomyces cerevisiae S288C
Source: Gene Ontology annotations (SGD)
Regulator gene: S000003854, transcription factor IME1

Activated targets (2):
- IME1 (S000003854), transcription factor IME1: target of positive regulation of transcription by RNA polymerase II, direct assay, PMID 29472539
- NDT80 (S000001166), transcription factor NDT80: target of positive regulation of transcription by RNA polymerase II, mutant phenotype, during or as part of sporulation, PMID 9660952
